# FGFR1 (fibroblast growth factor receptor 1)

Organism: Homo sapiens
Source: PhosphoSitePlus regulatory sites

Modified sites with a known effect (10):
- Y154 phosphorylation: NRMPVAPyWTSPEKM | function: protein degradation; receptor desensitization, altered; receptor internalization, altered | process: cytoskeletal reorganization | PMID 10652257; 7516330
- Y463 phosphorylation: MLAGVSEyELPEDPR | function: molecular association, regulation | process: cell cycle regulation; transcription, altered; cell growth, altered | protein binding: CRK (induced) | note: Phosphorylation of either Y463 or Y730, dispensable for mitogenic signaling, represents an absolute requirement for FGF2-mediated uPA induction | PMID 10464310; 9880324
- Y653 phosphorylation: RDIHHIDyYKKTTNG | domain PK_Tyr_Ser-Thr | function: phosphorylation; enzymatic activity, induced | process: cell differentiation, altered; cell motility, altered; cell growth, altered | note: Double Y->F mutant has less neurite outgrowth in PC12 cells (differentiation), and less cell proliferation in L-6 cells.; Data collected by isolating phosphorylated species in vitro and confirming their phosphorylation states by mass spec. Y->F mutations were also done but unpublished. | PMID 16507368; 8622701
- Y654 phosphorylation: DIHHIDYyKKTTNGR | domain PK_Tyr_Ser-Thr | function: phosphorylation; enzymatic activity, induced | process: cell differentiation, altered; cell motility, altered; cell growth, altered | note: Double Y->F mutant has less neurite outgrowth in PC12 cells (differentiation), and less cell proliferation in L-6 cells.; Data collected by isolating phosphorylated species in vitro and confirming their phosphorylation states by mass spec. Y->F mutations were also done but unpublished. | PMID 16507368; 8622701
- Y677 phosphorylation: EALFDRIyTHQSDVW | domain PK_Tyr_Ser-Thr | function: molecular association, regulation | protein binding: STAT3 (induced) | PMID 20388777
- Y730 phosphorylation: SNCTNELyMMMRDCW | domain PK_Tyr_Ser-Thr | process: cell cycle regulation; transcription, altered | note: Phosphorylation of either Y463 or Y730, dispensable for mitogenic signaling, represents an absolute requirement for FGF2-mediated uPA induction | PMID 9880324
- Y766 phosphorylation: ALTSNQEyLDLSMPL | function: molecular association, regulation; phosphorylation | process: carcinogenesis, induced; cell growth, induced | protein binding: GPR89A (induced); GRB2 (induced); ECSIT (induced); PLCG1 (induced); GAB1 (induced); SHP-2 (induced); USP15 (induced) | note: regulates phosphorylation of downstream proteins | PMID 1656221; 35574218
- S777 phosphorylation: SMPLDQYsPSFPDTR | function: intracellular localization | process: cell growth, inhibited; cell motility, inhibited | note: in DRG neurons axon length was increased in neurons overexpresing the S777A mutant. | PMID 18411303; 23405013
- S779 phosphorylation: PLDQYSPsFPDTRSS | process: cell differentiation, induced; apoptosis, inhibited | note: neurite extension | PMID 23564461
- S789 phosphorylation: DTRSSTCsSGEDSVF | function: ubiquitination; phosphorylation | process: endocytosis, induced; signaling pathway regulation | note: inhibits tyrosine phosphorylation of FGFR1, regulates FGFR1 signaling | PMID 24141780

Protein type: EC 2.7.10.1; KINASE; Kinase, protein; Membrane protein, integral; Oncoprotein; Protein kinase, TK; Protein kinase, tyrosine (receptor)
UniProt: P11362
